Drug: Tirapazamine (USAN/INN)
KEGG drug D06167

## Properties
Formula: C7H6N4O2
Exact mass: 178.0491
Mol weight: 178.15

## Efficacy
Antineoplastic

## Targets
TOP2

## Classification
Target-based classification of drugs > Enzymes > Isomerases (EC5) > DNA topoisomerase > TOP2

## Cross-references
CAS: 27314-97-2
PubChem: 47207825
LigandBox: D06167
NIKKAJI: J88.488J
